Caption: Non-enzymatic generation of reactive lipid-derived electrophiles (LDEs): The generation of HNE (xiii) and A2-(xvi) and J2-isoprostanes (xvii) from ω-6-FAs such as AA (i) is shown here. Reactive radicals such as •OH initiate lipid peroxidation by abstracting a bis-allylic hydrogen from AA (i). O2 addition at either C(15) or C(11) generates the corresponding peroxy radical (ii and viii), which abstracts an H radical (possibly from another AA molecule thus propagating the radical chain reaction) to generate the hydroperoxy intermediates 15-HpETE (iii) and 11-HpETE (ix), respectively. The abstraction of hydrogen at C(10) of 15-HpETE forms a radical intermediate which migrates to C(12), reacts with O2, yielding the dihydroperoxide intermediate (iv). This intermediate then undergoes Hock cleavage to yield HNE as one possible product. 11-HpETE is shown to first undergo a Hock cleavage to generate the nonenal (x), which undergoes oxygenation to yield the hydroperoxide (xii) and its further reduction to generate HNE (xiii). AA peroxidation also generates isoprostanes. The peroxy radical intermediate (viii) at C(11) can undergo cyclization, further oxygenation, and rearrangement to yield E2-(xiv) and D2-isoprostanes (xv). Dehydration of the E2- and D2-isoprostanes result in J2(xvi) and A2-isoprostanes (xvii), respectively. Analogous peroxidation pathway from ω-3-FA such as DHA generates HHE.
Paper: Redox Signaling by Reactive Electrophiles and Oxidants. Saba Parvez, et al. Chem Rev. 2018 Sep 26;118(18):8798-8888. PMC6158072, F6
Pathway figure: Non-enzymatic generation of reactive lipid-derived electrophiles (LDEs): The generation of HNE (xiii) and A2-(xvi) and J2-isoprostanes (xvii) from omega-6-FAs such as AA (i) is shown here
